Reaction: ADP-alpha-D-glucose (MNXM1105977) + Glycogenin (MNXM93437) = ADP (MNXM40333)
Not balanced or not checked.
Compounds:
- ADP-alpha-D-glucose (MNXM1105977; chebi:57498), C16H23N5O15P2, charge -2, SMILES NC1=NC=NC2=C1N=CN2[C@@H]1O[C@H](COP(=O)([O-])OP(=O)([O-])O[C@H]2O[C@H](CO)[C@@H](O)[C@H](O)[C@H]2O)[C@@H](O)[C@H]1O
- Glycogenin (MNXM93437; keggC:C01702), C10H10N2O3*2, charge 0, SMILES [*]NC(=O)[C@H](CC1=CC=C(O)C=C1)NC([*])=O
- ADP (MNXM40333; chebi:456216), C10H12N5O10P2, charge -3, SMILES NC1=NC=NC2=C1N=CN2[C@@H]1O[C@H](COP(=O)([O-])OP(=O)([O-])[O-])[C@@H](O)[C@H]1O

The same reaction in each source database:
- ModelSEED: ADPglucose + GLYCOGENIN = ADP + H+

Names: alpha-1,4-glucan-protein synthase (ADP-forming)
EC numbers: 2.4.1.113 (alpha-1,4-glucan-protein synthase (ADP-forming))
Source identifiers: ModelSEED rxn41591
MetaNetX MNXR184135
